Pathway: fatty acid biosynthesis
Organism: Chlamydia muridarum (strain MoPn / Nigg)

Class: Lipid metabolism

Member: Biotin carboxyl carrier protein of acetyl-CoA carboxylase, gene accB (TC_0399), UniProt Q9PKR5
  Function: This protein is a component of the acetyl coenzyme A carboxylase complex; first, biotin carboxylase catalyzes the carboxylation of the carrier protein and then the transcarboxylase transfers the carboxyl group to form malonyl-CoA.
Member: Acyl carrier protein, gene acpP (TC_0507), UniProt Q9PKF8
  Location: Cytoplasm
  Function: Carrier of the growing fatty acid chain in fatty acid biosynthesis.
  Evidence for the pathway: by sequence model
Member: 3-oxoacyl-[acyl-carrier-protein] reductase FabG, gene fabG (TC_0508), UniProt Q9PKF7, EC 1.1.1.100
  a (3R)-hydroxyacyl-[ACP] + NADP(+) = a 3-oxoacyl-[ACP] + NADPH + H(+) [RHEA:17397]
  Function: Catalyzes the NADPH-dependent reduction of beta-ketoacyl-ACP substrates to beta-hydroxyacyl-ACP products, the first reductive step in the elongation cycle of fatty acid biosynthesis.
Member: Beta-ketoacyl-[acyl-carrier-protein] synthase III, gene fabH (TC_0510), UniProt Q9PKF5, EC 2.3.1.180
  malonyl-[ACP] + acetyl-CoA + H(+) = 3-oxobutanoyl-[ACP] + CO2 + CoA [RHEA:12080]
  Location: Cytoplasm
  Evidence for the pathway: by sequence model
